prostaglandin H1(1-) (Homo sapiens): relations recorded in HumanCyc
These relations were computed from reaction records, so a cited paper may support only one of the underlying steps.

prostaglandin H1(1-) is produced from prostaglandin G1(1-).